YDR109C (SGD:S000002516)
GO-CAM causal activity model. Organism: Saccharomyces cerevisiae S288C.

Annotated activities:
- YDR109C has D-ribulokinase activity [direct assay: PMID 27909055]
- YDR109C acts in pentose metabolic process (input D-ribulose) [direct assay: PMID 27909055]
Other statements:
- YDR109C has no recorded location [no data found: GO_REF:0000015]